EC 3.4.21.109: matriptase

Other names: epithin; membrane-type serine protease 1; MT-SP1; prostamin; serine endopeptidase SNC19; serine protease 14; serine protease TADG-15; tumor-associated differentially-expressed gene 15 protein
Class: Hydrolases (EC 3.-.-.-) > Acting on peptide bonds (peptidases) (EC 3.4.-.-) > Serine endopeptidases (EC 3.4.21.-)
Reaction catalysed:
- Cleaves various synthetic substrates with Arg or Lys at the P1 position and prefers small side-chain amino acids, such as Ala and Gly, at the P2 position
Comments:
- This trypsin-like integral-membrane serine peptidase has been implicated in breast cancer invasion and metastasis.
- The enzyme can activate hepatocyte growth factor/scattering factor (HGF/SF) by cleavage of the two-chain forms at an Arg residue to give active alpha- and beta-HGF, but it does not activate plasminogen, which shares high similarity with HGF.
- The enzyme can also activate urokinase plasminogen activator (uPA), which initiates the matrix-degrading peptidase cascade.
- Hemojuvelin has been shown to be a physiologic substrate for matriptase-2.
- Belongs to peptidase family S1A.

Swiss-Prot proteins (3 in 3 organisms):
- Bos taurus (Bovine): ST14 (Q0IIH7)
- Homo sapiens (Human): ST14 (Q9Y5Y6)
- Mus musculus (Mouse): St14 (P56677)
